MNXR168615: reaction in the MetaNetX namespace

Reaction: reduced [NADPH--hemoprotein reductase] (MNXM1090405) + (+)-alpha-tocopherol (MNXM2741) + O2 (MNXM735438) = oxidized [NADPH--hemoprotein reductase] (MNXM1090406) + 13-hydroxy-alpha-tocopherol (MNXM9688) + H2O (WATER)
Not balanced or not checked.

The same reaction in each source database:
- Rhea 45108: (+)-alpha-tocopherol + reduced [NADPH--hemoprotein reductase] + O2 = 13-hydroxy-alpha-tocopherol + oxidized [NADPH--hemoprotein reductase] + H2O + H(+)
